# C1b-C2x:O2b+*-*+C2y:C2b-C2x; C2b-C1x:*-*:C1b+C2c-C1x+C1z; C2b-C2x:*-*:C1b+C2c-C2x+C2y; C2b-C2y:*-C2x:C1b+C2c-C1x+C1z; C2c-C1z:*-C1z:C1a+C1a+C2b-C1a+C1a+C1x; C2c-C1z:*-C1z:C1a+C1b+C2b-C1a+C1x+C2y; C2c-C2y:*-*:C1a+C1b+C2b-C1a+C1x+C2x
KEGG reaction class RC02787 (atom-type changes at the reaction centre, the different atoms and the matched atoms)

## Substrate-product pairs
trans,trans-Farnesyl diphosphate / (-)-alpha-Cuprenene

## Reactions
trans,trans-Farnesyl diphosphate <=> (-)-alpha-Cuprenene + Diphosphate (R09895)
